Ubp1p function requires its anchoring to ER membrane
GO-CAM causal activity model. Organism: Saccharomyces cerevisiae S288C.

Activities:
1. cysteine-type deubiquitinase activity, enabled by UBP1 [PMID 1429680]
   occurs in: endoplasmic reticulum membrane [PMID 31713515]
   part of: protein deubiquitination [PMID 1429680, PMID 2050695]

Gene products: UBP1